Candidate Homo sapiens genes, from OCR of the figure and alias matching: IDO1, KYNU, KMO, QPRT
Candidate Mus musculus genes, from OCR of the figure and alias matching: Ido1, Kynu, Kmo, Qprt

Caption: A simplified diagram of the KP. Majority of TRP in the body is catabolized through KP to synthesize the vital energy cofactor, nicotinamide adenine dinucleotide. This pathway is frequently elevated in the inflammatory environment such as cancer and has been shown to promote immune evasion. This immune modulation results from the overactivation of IDO1/trytophan 2,3-dioxygenase 2 that leads to the depletion of local TRP, an essential amino acid for T cell proliferation, and production of bioactive metabolites (KYN, 3HK, AA, and 3HAA) that promotes selective apoptosis of tumor-targeting T cells
Paper: Differential kynurenine pathway metabolism in highly metastatic aggressive breast cancer subtypes: beyond IDO1-induced immunosuppression. Benjamin Heng, et al. Breast Cancer Res. 2020;22:113. PMC7590459, F1
Pathway figure: Simplified diagram of the KP
